Complex: Casein kinase II (beta-dimer, alpha-dimer)
Species: Bos taurus
Database: CORUM
Functions: protein phosphorylation
Purification: coimmunoprecipitation
Reference: PMID 7768894

Subunits (2):
- CSNK2A1 (casein kinase 2 alpha 1): Casein kinase II subunit alpha
- CSNK2B (casein kinase 2 beta): Casein kinase II subunit beta
